Schematic presentation of central metabolic reactions in autotrophic acetogens
Gas fermentation – a biotechnological solution for today's challenges. Peter Dürre. Microb Biotechnol. 2017 Jan;10(1):14-16. PMC5270713, F1

Schematic presentation of central metabolic reactions in autotrophic acetogens. (A) Wood‐Ljungdahl pathway, (B) Rnf membrane complex, (C) Ech membrane complex. 2 [H], reducing equivalents; Pi, inorganic phosphate; CoFeS‐P, corrinoid iron‐sulphur protein; [CO], enzyme‐bound carbon monoxide; ‐P, phosphoryl group; HS‐CoA, coenzyme A; CM, cytoplasmic membrane; Fdox, oxidized ferredoxin; Fdred, reduced ferredoxin.
